Pathway: tRNA-queuosine biosynthesis
Organism: Hydrogenobaculum sp. (strain Y04AAS1)

Class: tRNA modification

Member: S-adenosylmethionine:tRNA ribosyltransferase-isomerase, gene queA (HY04AAS1_0506), UniProt B4U7T2, EC 2.4.99.17
  7-aminomethyl-7-carbaguanosine(34) in tRNA + S-adenosyl-L-methionine = epoxyqueuosine(34) in tRNA + adenine + L-methionine + 2 H(+) [RHEA:32155]
  Location: Cytoplasm
  Function: Transfers and isomerizes the ribose moiety from AdoMet to the 7-aminomethyl group of 7-deazaguanine (preQ1-tRNA) to give epoxyqueuosine (oQ-tRNA).
  Evidence for the pathway: by sequence model
